Increase, Mitochondrial dysfunction leads to Increase, Reactive oxygen species
Key event relationship 3141, AOP-Wiki
Upstream event: Increase, Mitochondrial dysfunction
Downstream event: Increase, Reactive oxygen species

Taxa (evidence): Rattus norvegicus (moderate), Mus musculus (moderate), Homo sapiens (moderate)
Sex: Unspecific (moderate)

Part of:
- Mitochondrial complex inhibition leading to liver injury (AOP 273)
- DNA adduct formation leading to kidney failure (AOP 472)
- Activation of MEK-ERK1/2 leads to deficits in learning and cognition via ROS and apoptosis (AOP 500)

Description:
Mitochondria play a role in stress responses and can produce ROS when damaged. Mitochondria are indeed a major source of ROS (Yuan et al., 2013). ROS production is related to the level of ETC (Fleury et al., 2002); it is elevated when electron transport is reduced, which occurs in pathological situations (Wallace 2005).

Evidence collection:
This KER was identified as part of an Environmental Protection Agency effort to represent putative AOPs from peer-reviewed literature which were heretofore unrepresented in the AOP-Wiki. The KER is referenced in publications which were cited in the originating work for the putative AOP "Activation of MEK-ERK1/2 leads to deficits in learning and cognition via ROS and apoptosis", Katherine von Stackelberg & Elizabeth Guzy & Tian Chu & Birgit Claus Henn, 2015. Exposure to Mixtures of Metals and Neurodevelopmental Outcomes: A Multidisciplinary Review Using an Adverse Outcome Pathway Framework, Risk Analysis, John Wiley & Sons, vol. 35(6), pages 971-1016, June.
This evidence was assembled from a literature search relying on standard search engines such as PubMed, Web of Science, Google Scholar, Environmental Index, Scopus, Toxline, and Toxnet and the search strategy included terms related to metal mixtures, individual metals (e.g., arsenic, lead, manganese, and cadmium), neurodevelopmental health outcomes, and associated Medical Subject Headings (MeSH) terms.

Biological plausibility:
A phenotype that is commonly associated with mitochondrial dysfunction, and in fact with many age-related diseases, is the accumulation of damage attributable to the buildup of reactive oxygen species (Leadsham et al., 2013). Indeed, a vicious cycle of decline in which ROS arising from the mitochondrial electron transport chain (ETC) leads to the damage to mitochondrial DNA and a resultant increase in radical production provides the cornerstone of the much scrutinized free radical theory of aging (Harman 1956). However, ROS also serve as important signaling molecules that can promote longevity in C. elegans (Schulz et al., 2007) and also in yeast (Mesquita et al., 2010).
Alterations in mitochondrial physiology could be involved in programmed cell death (PCD). First, reactive oxygen species (ROS) may participate as effector molecules in PCD (Hockenbery et al., 1993; Kane et al., 1993; Sandstrom et al., 1994).

Empirical evidence:
Lopez et al. (2006) showed that in cortical neurons, cadmium exposure induced cellular death, which was, in part, reversed by vitamin C, an antioxidant agent. The apoptosis produced by cadmium was reversed by vitamin C while the necrosis was not affected by this antioxidant molecule. It also appears that in the apoptotic mechanism mediated by cadmium, but not in the necrotic mechanisms, oxidative stress could be implicated. The ability of cadmium to induce oxidative stress in cortical neurons is aided by the induction of ROS by this cation. Cortical neurons treated with cadmium ions at concentrations between 1 and 100 μM, in either the absence or in the presence of serum in the treatment medium, generated ROS. The induction of ROS in these cells type could be mediated by mitochondria alterations because cadmium produces a breakdown of the mitochondrial membrane potential. The decreases in ATP levels and in the mitochondria membrane potential began at 10 and 50 μM cadmium ion, respectively, while the ROS formation was detected at lower doses (100 nM or 1 μM). These results likely indicate that ROS formation occurs or it is detectable before the toxic events on mitochondrial function that lead to the breakdown in mitochondrial potentials.
Zamzami et al. (1995) concluded that at a final level, the shrinkage of ΔΨmlowHE+ cells is selectively inhibited by substances that suppress mitochondrial ROS generation (rotenone, ruthenium red), as well as by antioxidants such as the vitamin E derivative trolox, alone or incombination with L-ascorbate, or the radical scavenger N-t-butyl-alpha-phenylnitrone. This observation confirms that ROS are PCD effector molecules. In synthesis, these data indicate that ΔΨm reduction and enhanced mitochondrial ROS generation indeed represent two clearly distinct phases of the preapoptotic process. Only after ΔΨm has dropped are ROS generated and do they participate in the perturbation of mitochondrial membranes, as well as in later manifestations of PCD such as cell shrinkage.
Zamazim et al. (1995) went on to state that reduction in ΔΨm and subsequent KOS hyperproduction are observed in several in vitro models of physiological PCD, i.e., models in which nontoxic agents were used to induce PCD in susceptible target cells: TNF-a in U937 cells and anti-IgM in WEHI 231 pre-B cells, as well as CD3 cross-linking in T cell hybridomas. Ceramide, a second messenger involved in the mediation of some PCD types (Obeid et al., 1993; Haimovitz-Friedman et al., 1994), also causes these effects. In all of these systems, alterations in mitochondrial function precede DNA fragmentation and nuclear DNA loss. Thus, it appears that mitochondrial derangement is a constant feature of PCD occurring independently of the PCD-inducing stimulus.
Zhang et al. (2004) reported that Mn2+ exposure inhibited the complexes I–IV compared to the control. The inhibition of the respiratory activity by Mn2+ is accompanied by a substantial increase of ROS production rate. They went on to report that NAC, GSH and vitamin C are effective in the prevention of Mn2+-induced ROS production and decreases of complexes I–IV activity in isolated mitochondria. Preventive effects of NAC and GSH reveal that cellular GSH are crucial for protection against Mn2+-induced toxicity.

References:
E. López, C. Arce, M.J. Oset-Gasque, S. Cañadas, M.P. González Cadmium induces reactive oxygen species generation and lipid peroxidation in cortical neurons in culture Free Radic. Biol. Med., 40 (2006), pp. 940-951
Fleury C, Mignotte B, Vayssiere JL (2002) Mitochondrial reactive oxygen species in cell death signaling. Biochimie 84: 131–141.
Haimovitz-Friedman, A., C.-C. Kan, D. Ehleitner, K.S. Persand, M. McLoughlin, Z. Fuks, and K.N. Kolesnick. 1994. Ionizing radiation acts on cellular membranes to generate ceramide and initiate apoptosis. J. Ex F Med. 180:525-535.
Harman, D. (1956). Aging: a theory based on free radical and radiation chemistry. J. Gerontol. 11, 298–300.
Hockenbery, D.M., Z.N. Oltvai, X.-M. Yin, C.L. Milliman, and S.J. Korsmeyer. 1993. Bcl-2 functions in an antioxidant pathway to prevent apoptosis. Cell. 75:241-251.
Kane, D.J., T.A. Sarafian, K. Anton, H. Hahn, E.B. Gralla, J.S. Valentine,T. Ord, and D.E. Bredesen. 1993. Bcl-2 inhibition of neural death: decreased generation of reactive oxygen species. Science (Wash. DC). 262:1274-1277
Leadsham, Jane E., et al. "Loss of cytochrome c oxidase promotes RAS-dependent ROS production from the ER resident NADPH oxidase, Yno1p, in yeast." Cell metabolism 18.2 (2013): 279-286.
Mesquita, A., Weinberger, M., Silva, A., Sampaio-Marques, B., Almeida, B., Leao, C., Costa, V., Rodrigues, F., Burhans, W.C., and Ludovico, P. (2010). Caloric restriction or catalase inactivation extends yeast chronological lifespan by inducing H2O2 and superoxide dismutase activity. Proc. Natl. Acad. Sci. USA 107, 15123–15128.
Obeid, L.M., C.M. Linardic,L.A. Karolak, and Y.A. Hannun. 1993. Programmed cell death induced by ceramide. Science (Wash. DC). 259:1769-1771.
Sandstrom, P.A., M.D. Mannie, and T.M. Buttke. 1994. Inhibition of activation-induced death in a T cell hybridoma by thiol antioxidants: oxidative stress as a mediator of apoptosis. J. Leukocyte Biol. 55:221-226.
Schulz, T.J., Zarse, K., Voigt, A., Urban, N., Birringer, M., and Ristow, M. (2007). Glucose restriction extends Caenorhabditis elegans life span by inducing mitochondrial respiration and increasing oxidative stress. Cell Metab. 6, 280–293.
Wallace DC (2005) A mitochondrial paradigm of metabolic and degenerative diseases, aging, and cancer: a dawn for evolutionary medicine. Annu Rev Genet 39: 359–407.
Yuan, Yan, et al. "Cadmium-induced apoptosis in primary rat cerebral cortical neurons culture is mediated by a calcium signaling pathway." PloS one 8.5 (2013): e64330.
Zamzami, Naoufal, et al. "Sequential reduction of mitochondrial transmembrane potential and generation of reactive oxygen species in early programmed cell death." The Journal of experimental medicine 182.2 (1995): 367-377.
Zhang, Surong, Juanling Fu, and Zongcan Zhou. "In vitro effect of manganese chloride exposure on reactive oxygen species generation and respiratory chain complexes activities of mitochondria isolated from rat brain." Toxicology in vitro 18.1 (2004): 71-77.